Propiverine
KEGG drug group DG00479

## Class
  Neuropsychiatric agent
  DG01491  Muscarinic cholinergic receptor antagonist
  Metabolizing enzyme substrate
  DG01633  CYP3A/CYP3A4 substrate
  DG02913  CYP3A4 substrate

## Members
  D08441  Propiverine (INN)
  D01007  Propiverine hydrochloride (JP19)  <JP>

## Comment
  ATC code: G04BD06
